Compound: Leptosidin
KEGG compound C08651

Properties:
Formula: C16H12O6
Exact mass: 300.0634
Mol weight: 300.26

Classification:
Lipids > PK  Polyketides > PK12 Flavonoids > PK1213 Aurone flavonoids
Phytochemical compounds > Flavonoids > Flavonoids > Aurones

Cross-references:
CAS: 486-24-8
PubChem: 10844
LIPIDMAPS: LMPK12130021
NIKKAJI: J12.526A
